Epigenetic modification process leads to Impaired, Spermatogenesis
Key event relationship 3834, AOP-Wiki
Upstream event: Epigenetic modification process
Downstream event: Impaired, Spermatogenesis

Taxa (evidence): mammals (high), Vertebrates (moderate)
Life stages: Adult, reproductively mature (moderate)
Sex: Male (high)

Part of:
- Suppression, Estrogen receptor (ER) activity leads to Impaired, Spermatogenesis via epigenetic modifications (AOP 651)

Description:
Epigenetic modifications are alterations that affect gene expression without altering the underlying gene sequence. Among some of the more common processes that lead to epigenetic modifications are DNA methylation and alteration of histone proteins. DNA methylation involves addition of methyl groups to DNA which causes increased or decreased gene expression. Histone proteins are small proteins that assist gene expression, DNA repair, and DNA replication; histones can be modified by the addition of methyl, acetyl, or phosphate groups, which accelerates or slows DNA expression, repair, and replication.
Spermatogenesis is the process in which germ cells develop into mature sperm in testes in male animals and hermaphrodites. Impaired spermatogenesis can result in lower mature sperm counts, problems in proper sperm function such as sperm motility, or other sperm abnormalities. Epigenetic modifications alter the levels of gene expression for loci expressing proteins involved in sperm development, impairing spermatogenesis.

Evidence collection:
This Key Event Relationship was part of an Environmental Protection Agency effort to develop AOPs that establish scientifically supported causal linkages between alternative endpoints measured using new approach methodologies (NAMs) and guideline apical endpoints measured in Tier 1 and Tier 2 test guidelines (U.S. EPA, 2025) employed by the Endocrine Disruptor Screening Program (EDSP). A series of key events that represent significant, measurable, milestones connecting molecular initiation to apical endpoints indicative of adversity were identified based on scientific review articles and empirical studies. Additionally, scientific evidence supporting the causal relationships between each pair of key events was assembled and evaluated. The present effort focused primarily on empirical studies with mammals.
Empirical studies are focused on epigenetic modifications and resulting impaired spermatogenesis, in support of development of AOP 651.
Authors of KER 3834 did a further evaluation of published peer-reviewed literature to provide additional evidence in support of the key event relationship. The literature used to support this KER began with the test guidelines and followed to primary, secondary, and/or tertiary works concerning the relevant underlying biology. In addition, search engines were used to target journal articles with ‘epigenetic modifications’, ‘sperm motility’, and ‘sperm abnormalities’ in order to locate representative empirical studies that support the key event relationship.
Following initial human effort AOP development, artificial Intelligence (AI)-assisted literature search and synthesis, using EPA-AI GPT5, was used to identify additional literature, and draft Uncertainties and Inconsistencies content of this KER page. Additionally, EPA-AI GPT5 was also used to check for additional text improvement in other sections. All content generated through this process were reviewed and verified by the KER author against literature sources, prior to inclusion.

Biological plausibility:
Epigenetic modification of DNA located in germ cells alters the levels of gene expression for loci expressing proteins involved in sperm development, with resulting impaired spermatogenesis causing lower sperm counts, problems in sperm function, and other sperm abnormalities (for review of normal epigenetic modifications in spermatogenesis, see Gunes and Kulac (2013), for review of how disruption of epigenetic modifications disrupts spermatogenesis, see Cui et al. (2025)).

Empirical evidence:
Species | Duration | Dose | Epigenetic modfications? | Impaired spermatogenesis? | Summary | Citation
Mice (Mus musculus) | 5 weeks | 20-40 ug/kg body weight zearalenone (ZEA). | yes | yes | Epigenetic modifications indicated by statistically significant decrease in methylation markers 5mC and 5hmC at all doses and statistically significant increase in the histone methylation marker H3K27 at all doses leading to impaired spermatogenesis indicated by statistically significant decrease in sperm motility at high dose and statistically significant increase in abnormal acrosome integrity and spermatozoa abnormality at all doses. | Gao et al. (2019)
Mice (Mus musculus) | 5 weeks | 1–10 mg/kg body weight carbendazim (CBZ). | yes | yes | Epigenetic modifications indicated by statistically significant decrease in methylation markers 5mC at all doses and 5hmC at high dose and statistically significant increase in the histone methylation marker H3K27 at all doses leading to impaired spermatogenesis indicated by statistically significant decrease in sperm motility at all doses and statistically significant decrease in spermatozoa count at high dose. | Liu et al. (2019)
Mice (Mus musculus) | 56 days after birth | 20-40 ug/kg body weight zearalenone (ZEA). | yes | yes | Epigenetic modifications in offspring indicated by statistically significant decrease in methylation marker 5hmC at high dose and statistically significant increase in the histone methylation marker H3K27 at high dose leading to impaired spermatogenesis indicated by statistically significant decrease in sperm motility at all doses, statistically significant decrease in spermatozoa count at high dose, and statistically significant increase in abnormal acrosome integrity at high dose. | Men et al. (2019)
Mice (Mus musculus) | 6 weeks | 50 mg/kg/body weight/day Bisphenol A (BPA) | yes | yes | Epigenic modifications indicated by statistically significant change in histone mRNA, protein and methylation leading to impaired spermatogenesis indicated by statistically significant decrease in sperm motility, concentration, and hyperactivity. | Ryu et al. (2022)

Uncertainties and inconsistencies:
- Complications due to heterogeneity in tissue type.
- Tissue contains a variety of cell types, particularly reproductive tissue with various ages in germ cells. Care should be taken not to attribute a global pattern in epigenetic modification when there are heterogeneous cell-types present, which can be mitigated by single cell type studies in humans and laboratory rodents (Cui et al. 2025).
- Complications due to multiple epigenetic effects.
- Interactions among DNA methylation, histone modifications, and other epigenetic modifications can make it difficult to attribute impaired spermatogenesis to a particular epigenetic effect in humans and laboratory rodents (Cui et al. 2025).

Taxonomic applicability:
Life Stage: Adult, reproductively mature for process producing fully functional sperm.
Sex: Applies to males as related to sperm.
Taxonomic: Largely studied in lab mammals; plausible for all sexually reproductive animals that have sperm.

References:
Cui Y, Deng J, Zhang Y, Du L, Jiang F, Li C, Chen W, Zhang H, He Z. 2025. Epigenetic regulation by DNA methylation, histone modifications and chromatin remodeling complexes in controlling spermatogenesis and their dysfunction with male infertility. Cellular and Molecular Life Sciences 82(1): 343.
Gao Y, Zhao Y, Zhang H, Zhang P, Liu J, Feng Y, Men Y, Li L, Shen W, Sun Z, Min L. 2019. Pubertal exposure to low doses of zearalenone disrupting spermatogenesis through ERα related genetic and epigenetic pathways. Toxicology Letters. 315: 31-38.
Gunes S, Kulac T. 2013. The role of epigenetics in spermatogenesis. Turkish Journal of Urology 39(3): 181-187.
Liu J, Zhang P, Zhao Y, Zhang H. 2019. Low dose carbendazim disrupts mouse spermatogenesis might be through estrogen receptor related histone and DNA methylation. Ecotoxicology and Environmental Safety 176: 242-249.
Men Y, Zhao Y, Zhang P, Zhang H, Gao Y, Liu J, Feng Y, Li L, Shen W, Sun Z, Min L. 2019. Gestational exposure to low-dose zearalenone disrupting offspring spermatogenesis might be through epigenetic modifications. Basic and Clinical Pharmacology and Toxicology 125(4): 382-393.
Ryu DY, Pang WK, Adegoke EO, Rahman MS, Park YJ, Pang MG. 2022. Abnormal histone replacement following BPA exposure affects spermatogenesis and fertility sequentially. Environment International 170: 107617.
U.S. Environmental Protection Agency. 2025. EDSP Test Guidelines and Guidance Document. https://www.epa.gov/test-guidelines-pesticides-and-toxic-substances/edsp-test-guidelines-and-guidance-document (retrieved 25 July 2025).
Italics indicate edits from John Frisch July 2026. A full list of updates can be found in the Change Log on the View History page.